Organism: Homo sapiens

Regulation collected from pathway and interaction resources:
1. MYC (Myc proto-oncogene protein) activates [this gene product] [SPIKE; PMID 17093053]
2. Signalling regulators without a cited paper, each activates [this gene product]: AAAS, NUP153, NUP155, NUP188, NUP205, NUP210, NUP214, NUP35, NUP42, NUP43, NUP50, NUP85, NUP88, NUP93, NUP98, POM121, RAE1, RANBP2, SEH1L, SRSF2, TPR, U2AF1, U2AF2 [Wang]
3. Binding partners, no direction known: CLNS1A [HINT, HuRI, IntAct, Lit-BM-17; PMID 11713266, 18984161, 35271311, 22365833, 25416956, 32296183]; DDX20 [HPRD, SPIKE; PMID 10601333, 16189514]; GEMIN2 [HINT, HPRD, Lit-BM-17; PMID 18984161, 21816274, 31799625, 33961781, 11135666, 11389857]; GEMIN5 [HINT, HPRD, SPIKE; PMID 11714716, 26496610, 17145710]; NAA38 [HPRD, SPIKE; PMID 15231747, 17145710]; PRMT5 [HINT, HPRD; PMID 11713266, 18984161, 21081503]; SMN1 [HINT, HPRD, IntAct; PMID 10556282, 10851237, 11135666, 16087681, 19928837, 21816274, 35271311, 9323129, 10942426]; SNRNP70 [HINT, Wang; PMID 21113136, 25555158, 26828962, 30975767, 33446560, 33961781, 38196034, 38778104]; SNRPB [HINT, HPRD, Wang; PMID 19325628, 21113136, 21516107, 25555158, 26912367, 28076346, 28502770, 28781166, 29301961, 29360106, 29361316, 30315277, 30705154, 30728453, 30975767, 32494006, 33007253, 33243851, 33446560, 33509932, 33961781, 35271311, 35705093, 36797247, 36867703, 37165190, 38196034, 38467876, 38467877, 38484052, 38658629, 38778104, 11714716]; SNRPB2 [HINT, Wang; PMID 33961781, 35271311]; SNRPC [HINT, Wang; PMID 33961781, 35271311]; SNRPD2 [HINT, HPRD, IntAct, Lit-BM-17, SPIKE, Wang; PMID 10025403, 19325628, 21113136, 21516107, 21816274, 23333303, 25555158, 26912367, 28076346, 28502770, 28781166, 29301961, 29360106, 29361316, 30315277, 30705154, 30728453, 30975767, 31799625, 32494006, 33007253, 33243851, 33446560, 33509932, 35271311, 35705093, 36797247, 36867703, 37165190, 38196034, 38467876, 38467877, 38484052, 38658629, 38778104, 9417867, 12975319, 30021884, 16189514]; SNRPF [HINT, Wang; PMID 25555158, 33961781, 35271311]; SNRPN [HINT, Wang; PMID 33961781, 9417867]

Intercellular roles and location: intracellular

Target: SNRPD1
Identifier: P62314
Protein name: Small nuclear ribonucleoprotein Sm D1